Organism: Homo sapiens

Regulation collected from pathway and interaction resources:
1. ATR (Serine/threonine-protein kinase ATR) acts on [this gene product] [SPIKE; PMID 18077418]
2. AR (Androgen receptor) regulates transcription of [this gene product] [HTRIdb; PMID 20610535]
3. Binding partners, no direction known: HDAC1 [HINT, HPRD, IntAct; PMID 12482978, 18451879, 21258344, 23752268, 33961781, 35271311]

Intercellular roles and location: intracellular

Target: MIER1
Identifier: Q8N108
Protein name: Mesoderm induction early response protein 1